Ttll11 (MGI:MGI:1921660)
GO-CAM causal activity model. Organism: Mus musculus.

Annotated activities:
- Ttll11 acts causally upstream of or within microtubule severing [direct assay: PMID 20530212]
- Ttll11 acts causally upstream of or within protein polyglutamylation [direct assay: PMID 20530212]